Target: MYOF
Organism: Homo sapiens
Identifier: Q9NZM1
Protein name: Myoferlin

Regulation collected from pathway and interaction resources:
- ESR1 (Estrogen receptor) regulates transcription of MYOF [HTRIdb, PAZAR, ReMap, DoRothEA confidence B; PMID 18414489]
- NFATC2 (Nuclear factor of activated T-cells, cytoplasmic 2) induces transcription of MYOF [SIGNOR; PMID 23612709]

Intercellular roles and location: cell surface, extracellular, intracellular, intracellular intercellular related, plasma membrane, plasma membrane transmembrane, transmembrane, transmembrane predicted